Pathway: L-lysine biosynthesis via DAP pathway
Organism: Sulfurihydrogenibium sp. (strain YO3AOP1)

Class: Amino-acid biosynthesis

Sub-pathway: (S)-tetrahydrodipicolinate from L-aspartate
Step 3 of 4: 4-hydroxy-tetrahydrodipicolinate synthase, gene dapA (SYO3AOP1_0032), UniProt B2V6F1, EC 4.3.3.7
  L-aspartate 4-semialdehyde + pyruvate = (2S,4S)-4-hydroxy-2,3,4,5-tetrahydrodipicolinate + H2O + H(+) [RHEA:34171]
  Location: Cytoplasm
  Evidence for the pathway: by sequence model
